Fabp1 mouse PMID:27861894
Organism: Mus musculus
Type: Gene Ontology causal activity model

Activities in causal order:
1. activity of Fabp1 [mutant phenotype: PMID 27861894]
   is causally upstream of or within step 2 (fatty acid metabolic process) [mutant phenotype: PMID 27861894]

2. fatty acid metabolic process
   input: N-acylethanolamine [PMID 27861894]
   occurs in: brain [PMID 27861894]

3. activity of Fabp1 [mutant phenotype: PMID 27861894]
   is causally upstream of or within step 4 (fatty acid primary amide metabolic process) [mutant phenotype: PMID 27861894]

4. fatty acid primary amide metabolic process
   occurs in: brain [PMID 27861894]

5. activity of Fabp1 [mutant phenotype: PMID 27861894]
   is causally upstream of or within step 6 (endocannabinoid signaling pathway) [mutant phenotype: PMID 27861894]

6. endocannabinoid signaling pathway
   occurs in: brain [PMID 27861894]

7. activity of Fabp1 [mutant phenotype: PMID 27861894]
   is causally upstream of or within step 8 (gene expression) [mutant phenotype: PMID 27861894]

8. gene expression
   input: Cnr1 [PMID 27861894]
   occurs in: brain [PMID 27861894]

Gene products: Cnr1, Fabp1